Curated chemical-gene interactions, Comparative Toxicogenomics Database
Organism: Leucoraja erinaceus

Interactions in context:
- ABCB11 protein affects the export of the compound (PMID 11447010)

Compound: Taurocholic Acid (MeSH D013656)
